MNXR174168: rubber allyltransferase

Reaction: diphosphate (MNXM11) = isopentenyl diphosphate (MNXM83)
Not balanced or not checked.
Compounds:
- diphosphate (MNXM11; chebi:33019), HO7P2, charge -3, SMILES [H]OP(=O)([O-])OP(=O)([O-])[O-]
- isopentenyl diphosphate (MNXM83; chebi:128769), C5H9O7P2, charge -3, SMILES C=C(C)CCOP(=O)([O-])OP(=O)([O-])[O-]
EC numbers: 2.5.1.-; 2.5.1.20 (rubber cis-polyprenylcistransferase)

The same reaction in each source database:
- ModelSEED rxn17638 (rubber allyltransferase; 2.5.1.20-RXN.c; cis-prenyl transferase; isopentenyl pyrophosphate cis-1,4-polyisoprenyl transferase; polycis-polyprenyl-diphosphate:isopentenyl-diphosphate polyprenylcistransferase; rubber cis-polyprenylcistransferase; rubber polymerase; rubber prenyltransferase; rubber transferase): Isopentenyldiphosphate = PPi
- ModelSEED rxn28047 (OPPSYN-RXN.d; cis-prenyl transferase; isopentenyl pyrophosphate cis-1,4-polyisoprenyl transferase; polycis-polyprenyl-diphosphate:isopentenyl-diphosphate polyprenylcistransferase; rubber allyltransferase; rubber cis-polyprenylcistransferase; rubber polymerase; rubber prenyltransferase; rubber transferase): Isopentenyldiphosphate = PPi
- ModelSEED rxn28049 (OPPSYN-RXN.r; cis-prenyl transferase; isopentenyl pyrophosphate cis-1,4-polyisoprenyl transferase; polycis-polyprenyl-diphosphate:isopentenyl-diphosphate polyprenylcistransferase; rubber allyltransferase; rubber cis-polyprenylcistransferase; rubber polymerase; rubber prenyltransferase; rubber transferase): Isopentenyldiphosphate = PPi
